Curated chemical-gene interactions, Comparative Toxicogenomics Database
Organism: Mus musculus

Interactions in context:
- CDA protein results in increased metabolism of the compound (PMID 18077151)

Compound: 5'-deoxy-5-fluorocytidine (MeSH C418208)
